CHCT1 (Homo sapiens): relations recorded in Comparative Toxicogenomics Database

CHCT1 is affected by Arsenic [PMID 25304211]; Resveratrol [PMID 23557933]; benzo[a]pyrene [PMID 27901495]; cadmium atom [PMID 24376830, 35301059]; silicon dioxide [PMID 25895662].